MNXR201810: reaction in the MetaNetX namespace

Reaction: reduced [NADPH--hemoprotein reductase] (MNXM1090405) + O2 (MNXM735438) + polyporic acid (MNXM747543) = oxidized [NADPH--hemoprotein reductase] (MNXM1090406) + ascocorynin (MNXM1377782) + H2O (WATER)
Not balanced or not checked.
Compounds:
- reduced [NADPH--hemoprotein reductase] (MNXM1090405; rheaG:11964)
- O2 (MNXM735438; chebi:15379), O2, charge 0, SMILES O=O
- polyporic acid (MNXM747543; chebi:192516), C18H11O4, charge -1, SMILES O=C1C(O)=C(C2=CC=CC=C2)C(=O)C([O-])=C1C1=CC=CC=C1
- oxidized [NADPH--hemoprotein reductase] (MNXM1090406; rheaG:11965)
- ascocorynin (MNXM1377782; chebi:192517), C18H11O5, charge -1, SMILES O=C1C(O)=C(C2=CC=C(O)C=C2)C(=O)C([O-])=C1C1=CC=CC=C1
- H2O (WATER; mnx:WATER), H2O, charge 0, SMILES [H]O[H]

The same reaction in each source database:
- Rhea 72887: polyporic acid + reduced [NADPH--hemoprotein reductase] + O2 = ascocorynin + oxidized [NADPH--hemoprotein reductase] + H2O + H(+)
